MON2 (SGD:S000005241)
Organism: Saccharomyces cerevisiae S288C
Type: Gene Ontology causal activity model

Annotated activities:
- MON2 has guanyl-nucleotide exchange factor activity; input ARL1 [physical interaction: PMID 12052896]
- MON2 has guanyl-nucleotide exchange factor activity [sequence similarity: PMID 12052896]
- MON2 acts in protein targeting to vacuole (input APE1) [direct assay: PMID 16219684]
- MON2 acts in endocytosis [mutant phenotype: PMID 12052896]
- MON2 acts in protein targeting to vacuole [high throughput mutant phenotypic: PMID 12134085]
- MON2 acts in retrograde transport, endosome to Golgi [mutant phenotype: PMID 16301316]
Other statements:
- MON2 (located in early endosome membrane) [direct assay: PMID 16219684]
- MON2 (located in endosome) [direct assay: PMID 12052896]
- MON2 (located in trans-Golgi network) [direct assay: PMID 16301316]